Left side:
- Ni(2+) [nickel(2+)] (inside): CHEBI:49786; formula Ni, charge 2; SMILES [Ni+2]
Right side:
- Ni(2+) [nickel(2+)] (outside): CHEBI:49786; formula Ni, charge 2; SMILES [Ni+2]
Reaction SMILES (left to right): [Ni+2]>>[Ni+2]
Status: approved, transport across a membrane, chemically balanced.

Enzymes curated in Swiss-Prot (12 proteins, 10 organisms):
- Helicobacter pylori (strain ATCC 700392 / 26695) (Campylobacter pylori): corA, Magnesium transport protein CorA (O25901; experimental; PMID:12065537)
- Homo sapiens (Human): TRPM1, Transient receptor potential cation channel subfamily M member 1 (Q7Z4N2; experimental; PMID:21278253); SLC41A2, Solute carrier family 41 member 2 (Q96JW4; by similarity)
- Mus musculus (Mouse): Trpm1, Transient receptor potential cation channel subfamily M member 1 (Q2TV84; by similarity); Slc41a2, Solute carrier family 41 member 2 (Q8BYR8; experimental; PMID:15809054)
- Mycobacterium tuberculosis (strain ATCC 25618 / H37Rv): nicT, Nickel transporter NicT (I6YEJ7; physiological direction right-to-left; experimental; PMID:36282241)
- Pseudomonas aeruginosa (strain ATCC 15692 / DSM 22644 / CIP 104116 / JCM 14847 / LMG 12228 / 1C / PRS 101 / PAO1): cmaX, Divalent cation transporter CmaX (Q9ZIH2; experimental; PMID:34175341)
- Salmonella typhimurium (strain LT2 / SGSC1412 / ATCC 700720): corA, Magnesium transport protein CorA (P0A2R8; experimental; PMID:2670893)
- Gallus gallus (Chicken): SLC41A2, Solute carrier family 41 member 2 (Q5ZHX6; by similarity)
- Macaca fascicularis (Crab-eating macaque) (Cynomolgus monkey): SLC41A2, Solute carrier family 41 member 2 (Q4R335; by similarity)
- Rattus norvegicus (Rat): Trpm1, Transient receptor potential cation channel subfamily M member 1 (Q2WEA5; by similarity)
- Xenopus laevis (African clawed frog): slc41a2, Solute carrier family 41 member 2 (Q6DFC0; by similarity)

These participants make up RHEA:29831: Ni(2+)(in) = Ni(2+)(out)
Cross-references: EcoCyc TRANS-RXN-141B; MetaCyc TRANS-RXN-141B
